9-deoxy-delta-9-prostaglandin D2
organism not stated, Comparative Toxicogenomics Database, MeSH C037112

9-deoxy-delta-9-prostaglandin D2 binds to protein:
- PPARG (PMID 11401521)

Interactions in context:
- [9-deoxy-delta-9-prostaglandin D2 binds to and results in increased activity of PPARG protein] inhibits the reaction [IL1B protein results in decreased expression of ABCA1 mRNA] (PMID 12595494)
- 9-deoxy-delta-9-prostaglandin D2 binds to and affects the activity of PPARG protein (PMID 11409902)
- 9-deoxy-delta-9-prostaglandin D2 binds to and results in increased activity of PPARG protein (PMID 12065618, 12595494, 17215434)

Effects on cell and tissue processes:
- 9-deoxy-delta-9-prostaglandin D2 results in increased chemical synaptic transmission, in CA1 Region, Hippocampal (PMID 15993441)
